compound 3 [PMID: 26191365]
Type: synthetic organic

Targets:
p21 (RAC1) activated kinase 1 [PAK1] (allosteric modulator, negative, selective; pKd 8.1; human; PMID 26191365)
p21 (RAC1) activated kinase 2 [PAK2] (allosteric modulator, negative; pKd 6.4; human; PMID 26191365)